ExuR regulon
Escherichia coli K-12 MG1655, RegulonDB 14.5

The "Exuronate" repressor ExuR, is a DNA-binding transcription factor that negatively regulates its own synthesis and represses transcription of the operons involved in transport and catabolism of galacturonate and glucuronate ExuR binds to the exuR regulatory region in the presence of glucuronate and inhibits the expression of exuR. This repression is partially affected by the presence of UxuR, since UxuR is capable of binding to the same regulatory region as ExuR. The promoter activity of exuR was increased during cell growth in the presence of glucuronate compared to growth with glucose as a main carbon source. Higher activities were found also in a uxuR mutant strain grown in the presence of glucose as a carbon source. However, this response was not observed in an exuR mutant strain. On the other hand, the promoter activity was increased in a crp mutant strain, independent of whether the carbon source was glucose or glucuronate. An exuR mutant strain grew more quickly than the wild-type strain in a medium with glucuronate as a main source of carbon. On the other hand, ExuR is similar to UxuR (49% of identity), and apparently both act together and are capable of cross-talk to regulate expression of the uxu operon .

Encoded by: exuR
Also called: ExuR; negative regulator of exu regulon, exuT, uxaAC, and uxuB
Active forms: ExuR, ExuR-α-D-galacturonate, α-D-glucuronate-DNA-binding transcriptional repressor
Inactive forms: ExuR-α-D-glucuronate
Effectors that activate it: α-D-galacturonate
Effectors that inactivate it: α-D-glucuronate
Effectors bound in the interactions listed: α-D-galacturonate, α-D-glucuronate
Regulator type: transcription factor
Targets: 10 genes (0 activated, 10 repressed, 0 both)
Site symmetry: inverted-repeat
Sequences: binding site in capitals, flanks in lower case

Regulated transcription units and genes:
- exuT (promoter exuTp2): exuT, hexuronate transporter
    repressor, site tagatcaataAACGTAGTTAAAAAAATTactctcaaag at -143.5 from the transcription start; weak evidence (automated inference based on similarity to consensus sequences). PMID 11115104, 20923783
    repressor, site tcaccttttaAAGTTGTATGACAAGTTAtctttctgcc at -17.5 from the transcription start; weak evidence (automated inference based on similarity to consensus sequences; gene expression analysis; high-throughput dna affinity purification (dap) sequencing). PMID 11115104, 6357945, 34824476
- uxaB (promoter uxaBp, sigma70): uxaB, tagaturonate reductase
    repressor, site atttgaatgcAATGTGTTCTACCACTTTatgatccagg at -146.5 from the transcription start; weak evidence (a person inferred or reviewed a computer inference of sequence function based on similarity to a consensus sequence.; gene expression analysis). PMID 6296052, 6357945, 11115104
- uxaCA (promoter uxaCp2, sigma70): uxaC, D-glucoronate/D-galacturonate isomerase; uxaA, D-altronate dehydratase
    repressor, site ctttgagagtAATTTTTTTAACTACGTTtattgatcta at -1.5 from the transcription start; weak evidence (automated inference based on similarity to consensus sequences). PMID 11115104, 20923783
    repressor, site cgcggcctgcAGCGAGATTTACCACTTTgagagtaatt at -25.5 from the transcription start; weak evidence (automated inference based on similarity to consensus sequences). PMID 20923783
    repressor, site cggactctggAAATTGGTGTGATAACTTtgtcagcatc at 54.5 from the transcription start; weak evidence (automated inference based on similarity to consensus sequences). PMID 20923783
    repressor, site ggcagaaagaTAACTTGTCATACAACTTtaaaaggtga at -127.5 from the transcription start; weak evidence (automated inference based on similarity to consensus sequences; gene expression analysis; high-throughput dna affinity purification (dap) sequencing). PMID 11115104, 6357945, 34824476
- lgoR (promoter lgoRp4, sigma24): lgoR, putative DNA-binding transcriptional regulator LgoR
    repressor when bound to α-D-galacturonate, α-D-glucuronate, site tttacgccacAATGTGATTAACCAGGTCattgatgata at 132.5 from the transcription start; strong evidence (binding of purified proteins). PMID 26549308
- yjjN: lgoD, L-galactonate oxidoreductase
    repressor when bound to α-D-galacturonate, α-D-glucuronate, site tatcatcaatGACCTGGTTAATCACATTgtggcgtaaa at -174.5 from the first gene; strong evidence (binding of purified proteins). PMID 26549308
- exuR (promoter exuRp2, sigma70): exuR, DNA-binding transcriptional repressor ExuR
    repressor, site taaactcgcaAAAGTGGTATAACAAATAtagtctgccg at -4.5 from the transcription start; strong evidence (a person inferred or reviewed a computer inference of sequence function based on similarity to a consensus sequence.; binding of purified proteins; gene expression analysis). PMID 6808145, 11115104, 27129867
    repressor, site gcagttctggCAGTGTTCGACCTGTTAGgtgcgctggt at -193.5 from the transcription start; strong evidence (a person inferred or reviewed a computer inference of sequence function based on similarity to a consensus sequence.; binding of purified proteins; gene expression analysis). PMID 27129867
- uxuAB (promoter uxuAp, sigma70): uxuA, D-mannonate dehydratase; uxuB, D-mannonate oxidoreductase
    repressor, site tatgttatgtAAATTGGTCAACCATTGTtgcgatgaat at -159.5 from the transcription start; weak evidence (gene expression analysis). PMID 7007313, 11115104
    repressor, site aaattcttgtGATGTGGTTAACCAATTTcagaattcgg at -53.5 from the transcription start; weak evidence (a person inferred or reviewed a computer inference of sequence function based on similarity to a consensus sequence.; gene expression analysis). PMID 7007313, 11115104
- uxuR (promoter uxuRp, sigma70): uxuR, DNA-binding transcriptional repressor UxuR
    repressor, site atcaaactgaTATTTGGTTGACCAGTTTtcgttttttt at -46.5 from the transcription start; weak evidence (automated inference based on similarity to consensus sequences; gene expression analysis). PMID 3929016, 6406797, 11115104
